Reactions of EC class 3.1.31 outside named pathways (BKMS-react)

- micrococcal nuclease (EC 3.1.31.1): generic polynucleotide substrate + H2O = 3' phosphooligonucleotide RNA + nucleoside 3'-monophosphate
   note: natural substrates, generic, polymer, nucleotide
   ids: MetaCyc 3.1.31.1-RXN
- micrococcal nuclease (EC 3.1.31.1): DNA + H2O = 3'-deoxymononucleotides + dinucleotides
   note: natural substrates, generic, nucleotide
   ids: BRENDA BS93509